lipopolysaccharide assembly protein B
KEGG ortholog K19804
Symbol: lapB

## Functional classification
KEGG Orthology (KO) > Not Included in Pathway or Brite > Unclassified: metabolism > Glycan metabolism

## Genes in model organisms
Escherichia coli K-12 MG1655: lapB

## Cross-references
COG: COG2956

## References
Klein G et al. Assembly of lipopolysaccharide in Escherichia coli requires the essential LapB heat shock protein. J Biol Chem 289:14829-53 (2014) doi:10.1074/jbc.M113.539494
